SEED subsystem: Bacterial Chemotaxis

Functional roles, each with the reactions it catalyses.

Galactose/methyl galactoside ABC transport system, D-galactose-binding periplasmic protein MglB (TC 3.A.1.2.3)
  rxn05162: H2O [inside] + ATP [inside] + Galactose [outside] => ADP [inside] + Phosphate [inside] + H+ [inside] + Galactose [inside]
Maltose/maltodextrin ABC transporter, substrate binding periplasmic protein MalE
  rxn05170: H2O [inside] + ATP [inside] + Maltose [outside] => ADP [inside] + Phosphate [inside] + H+ [inside] + Maltose [inside]
  rxn05608: H2O [inside] + ATP [inside] + Amylotriose [outside] => ADP [inside] + Phosphate [inside] + H+ [inside] + Amylotriose [inside]
  rxn10174: H2O [inside] + ATP [inside] + Maltohexaose [outside] => ADP [inside] + Phosphate [inside] + H+ [inside] + Maltohexaose [inside]
Dipeptide-binding ABC transporter, periplasmic substrate-binding component (TC 3.A.1.5.2)
  rxn05533: H2O [inside] + ATP [inside] + ala-L-asp-L [outside] => ADP [inside] + Phosphate [inside] + H+ [inside] + ala-L-asp-L [inside]
  rxn05534: H2O [inside] + ATP [inside] + gly-glu-L [outside] => ADP [inside] + Phosphate [inside] + H+ [inside] + gly-glu-L [inside]
  rxn05535: H2O [inside] + ATP [inside] + Gly-Met [outside] => ADP [inside] + Phosphate [inside] + H+ [inside] + Gly-Met [inside]
  rxn05536: H2O [inside] + ATP [inside] + met-L-ala-L [outside] => ADP [inside] + Phosphate [inside] + H+ [inside] + met-L-ala-L [inside]
  rxn05537: H2O [inside] + ATP [inside] + gly-asp-L [outside] => ADP [inside] + Phosphate [inside] + H+ [inside] + gly-asp-L [inside]
  rxn05538: H2O [inside] + ATP [inside] + gly-pro-L [outside] => ADP [inside] + Phosphate [inside] + H+ [inside] + gly-pro-L [inside]
  rxn05539: H2O [inside] + ATP [inside] + Cys-Gly [outside] => ADP [inside] + Phosphate [inside] + H+ [inside] + Cys-Gly [inside]
  rxn05540: H2O [inside] + ATP [inside] + Ala-Gln [outside] => ADP [inside] + Phosphate [inside] + H+ [inside] + Ala-Gln [inside]
  rxn05541: H2O [inside] + ATP [inside] + ala-L-glu-L [outside] => ADP [inside] + Phosphate [inside] + H+ [inside] + ala-L-glu-L [inside]
  rxn05542: H2O [inside] + ATP [inside] + L-alanylglycine [outside] => ADP [inside] + Phosphate [inside] + H+ [inside] + L-alanylglycine [inside]
  rxn05543: H2O [inside] + ATP [inside] + Ala-His [outside] => ADP [inside] + Phosphate [inside] + H+ [inside] + Ala-His [inside]
  rxn05544: H2O [inside] + ATP [inside] + Ala-Leu [outside] => ADP [inside] + Phosphate [inside] + H+ [inside] + Ala-Leu [inside]
  rxn05545: H2O [inside] + ATP [inside] + ala-L-Thr-L [outside] => ADP [inside] + Phosphate [inside] + H+ [inside] + ala-L-Thr-L [inside]
  rxn05546: H2O [inside] + ATP [inside] + gly-asn-L [outside] => ADP [inside] + Phosphate [inside] + H+ [inside] + gly-asn-L [inside]
  rxn05547: H2O [inside] + ATP [inside] + Gly-Gln [outside] => ADP [inside] + Phosphate [inside] + H+ [inside] + Gly-Gln [inside]
  rxn12848: H2O [inside] + ATP [inside] + Gly-Cys [outside] => ADP [inside] + Phosphate [inside] + H+ [inside] + Gly-Cys [inside]
  rxn12849: H2O [inside] + ATP [inside] + Gly-Leu [outside] => ADP [inside] + Phosphate [inside] + H+ [inside] + Gly-Leu [inside]
  rxn12850: H2O [inside] + ATP [inside] + Gly-Phe [outside] => ADP [inside] + Phosphate [inside] + H+ [inside] + Gly-Phe [inside]
  rxn12851: H2O [inside] + ATP [inside] + Gly-Tyr [outside] => ADP [inside] + Phosphate [inside] + H+ [inside] + Gly-Tyr [inside]

Class: Motility and Chemotaxis